D-glucosylsphingosine glucohydrolase
KEGG reaction R13178

[Equation]
D-Glucosylsphingosine + H2O <=> D-Glucose + Sphingosine

[Compounds]
  H2O (C00001, H2O)
  D-Glucose (C00031, C6H12O6)
  Sphingosine (C00319, C18H37NO2)
  D-Glucosylsphingosine (C03108, C24H47NO7)

[Substrate-product pairs]
  Sphingosine / D-Glucosylsphingosine (RC00059)
  D-Glucose / D-Glucosylsphingosine (RC00451)

[Pathways]
  Sphingolipid metabolism (map00600)

[Enzymes]
  glucosylceramidase (EC 3.2.1.45)

[Orthologs]
  glucosylceramidase (GBA, srfJ, K01201): human GBA1
  non-lysosomal glucosylceramidase (GBA2, K17108): human GBA2; Arabidopsis AT1G33700, AT3G24180, AT4G10060, AT5G49900
